NADH-ubiquinone oxidoreductase chain 2 (gene ND2, UniProt Q6JTE4, BMDBP00323)

Organism: Bos taurus
Type: enzyme
General function: Energy production and conversion
Specific function: Core subunit of the mitochondrial membrane respiratory chain NADH dehydrogenase (Complex I) that is believed to belong to the minimal assembly required for catalysis. Complex I functions in the transfer of electrons from NADH to the respiratory chain. The immediate electron acceptor for the enzyme is believed to be ubiquinone.

Associated metabolites:
Ubiquinol; QH2; NADH; Ubiquinone; Ubiquinol-6